# CIP2A
Type: protein
Organism: Homo sapiens
Identifier: Q8TCG1
Protein name: Protein CIP2A

Curated causal relations that act on it:
STUB1 (E3 ubiquitin-protein ligase CHIP) destabilizes CIP2A by polyubiquitination.
  Evidence (PMID 24293411; Homo sapiens, HEK-293 cell): CHIP is the ubiquitin E3 ligase mediating celastrol-triggered CIP2A degradation.